ABHD10 (abhydrolase domain containing 10)
Signalling relations curated in SPIKE. Organism: Homo sapiens.

Interacts with: H2AX (IP) [PMID 20000738]